Csf1r (MGI:MGI:1339758)
Organism: Mus musculus
Type: Gene Ontology causal activity model

Annotated activities:
- Csf1r has protein binding; input Stap2 [PMID 12540842]
- Csf1r has protein binding; input Csf1 [PMID 2408759]
- Csf1r has protein binding; input Thoc5 [PMID 10597251]
- Csf1r has transmembrane receptor protein tyrosine kinase activity [PMID 2408759]
Other statements:
- Csf1r (located in membrane) [PMID 2408759]
- Csf1r (located in plasma membrane (part of bone marrow; part of macrophage)) [PMID 15860730]
- Csf1r (located in plasma membrane (part of osteoclast)) [PMID 22451653]